Zur regulon
Bacteroides ovatus ATCC 8483, RegPrecise 3

Biological process: Zinc homeostasis
Effector: Zinc ion, (Zn2+)
Regulator family: FUR
Regulator locus tag: BACOVA_01600
Regulog: Zur - Bacteroidaceae
Regulator type: Transcription factor
Regulation mode: repressor
Size: 8 genes in 3 operons
Method: comparative genomics reconstruction; positions are relative to the first gene's start codon

Regulated operons:
- omp_Zn-copZ-copA. Site: ATGCAACTAAGTTGCAT at -61 (score 6.1). Genes: omp_Zn (BACOVA_04045): putative zinc-regulated TonB-dependent outer membrane transporter; copZ (BACOVA_04046): Possible copper binding protein, chaperone CopZ; copA (BACOVA_04047): Copper-translocating P-type ATPase (EC 3.6.3.4).
- czcB-czcA-czcC. Site: ATGCAAATTAGTTGCAT at -80 (score 5.6). Genes: czcB (BACOVA_00676): Zinc efflux system, CzcB protein; czcA (BACOVA_00675): Zinc efflux system, CzcA protein; czcC (BACOVA_00674): Zinc efflux system, CzcC protein.
- zntA-zur. Site: TTGCAACTTTGTTGCAT at -46 (score 6). Genes: zntA (BACOVA_01601): Zinc-regulated zinc transporting ATPase ZntA; zur (BACOVA_01600): Zinc homeostasis transcriptional regulator Zur, Fur family.
